MNXR205406: reaction in the MetaNetX namespace

Reaction: (11Z)-eicosenoyl-CoA (MNXM1103876) + (S)-carnitine (MNXM1105736) = (9Z)-Icos-9-enoylcarnitine (MNXM1505052) + CoA (MNXM727276)
Mass and charge balanced.
Compounds:
- (11Z)-eicosenoyl-CoA (MNXM1103876; chebi:74069), C41H68N7O17P3S, charge -4, SMILES CCCCCCCC/C=C\CCCCCCCCCC(=O)SCCNC(=O)CCNC(=O)[C@H](O)C(C)(C)COP(=O)([O-])OP(=O)([O-])OC[C@H]1O[C@@H](N2C=NC3=C2N=CN=C3N)[C@H](O)[C@@H]1OP(=O)([O-])[O-]
- (S)-carnitine (MNXM1105736; chebi:11060), C7H15NO3, charge 0, SMILES C[N+](C)(C)C[C@@H](O)CC(=O)[O-]
- (9Z)-Icos-9-enoylcarnitine (MNXM1505052; hmdb:HMDB0241572), C27H51NO4, charge 0, SMILES CCCCCCCCCCC=CCCCCCCCC(=O)OC(CC(=O)[O-])C[N+](C)(C)C
- CoA (MNXM727276; chebi:57287), C21H32N7O16P3S, charge -4, SMILES CC(C)(COP(=O)([O-])OP(=O)([O-])OC[C@H]1O[C@@H](N2C=NC3=C2N=CN=C3N)[C@H](O)[C@@H]1OP(=O)([O-])[O-])[C@@H](O)C(=O)NCCC(=O)NCCS

The same reaction in each source database:
- VMH HMR_2684: L-Carnitine + 11-cis-eicosenoyl-CoA => Coenzyme A + Eicosenoylcarnitine(9)
- VMH HMR_2686: L-Carnitine + 11-cis-eicosenoyl-CoA => Coenzyme A + Eicosenoylcarnitine(9)
- VMH HMR_2840: L-Carnitine + 11-cis-eicosenoyl-CoA => Coenzyme A + Eicosenoylcarnitine(9)
